Pathway: quercetin degradation
Organism: Zymomonas mobilis subsp. mobilis (strain ATCC 31821 / ZM4 / CP4)

Class: Flavonoid metabolism

Member: Putative quercetin 2,3-dioxygenase ZMO1337, gene ZMO1337, UniProt Q9XBR7, EC 1.13.11.24
  quercetin + O2 = 2-(3,4-dihydroxybenzoyloxy)-4,6-dihydroxybenzoate + CO [RHEA:15381]
  Cofactors: a divalent metal cation
